An enzyme

The enzyme described above: Deleted entry
EC 6.3.2.21
Class: Ligases > Forming carbon-nitrogen bonds > Acid-D-amino-acid ligases (peptide synthases)

[Comment]
* Deleted entry: ubiquitin-calmodulin ligase. The reaction is performed by the sequential action of EC 6.2.1.45 (ubiquitin-activating enzyme E1), several ubiquitin transferases and finally by EC 2.3.2.27 [ubiquitin transferase RING E3 (calmodulin-selective)]

[History]
* EC 6.3.2.21 created 1990, deleted 2015
